pathway: Isoflavonoid biosynthesis

ModelSEED model template for microbial. Each reaction is followed by the functional roles that bring it into a model.

NADP + Dihydrobiochanin A <=> NADPH + 2 H+ + Biochanin A (rxn02119; conditional)
NADPH + O2 + H+ + Biochanin A <=> H2O + NADP + Dehydroferreirin (rxn04416; conditional)
NADP + 2'-Hydroxydihydrodaidzein <=> NADPH + 2 H+ + 2'-Hydroxydaidzein (rxn02784; conditional)
NADPH + O2 + H+ + Liquiritigenin <=> H2O + NADP + 6,7,4'-Trihydroxyflavanone (rxn07525; conditional)
NADPH + O2 + H+ + 6,7,4'-Trihydroxyflavanone <=> H2O + NADP + 2,6,7,4'-Tetrahydroxyisoflavanone (rxn07529; conditional)
UDP-glucose + Glycitein <=> UDP + Glycitin (rxn07532; conditional)
Malonyl-CoA + Glycitin <=> CoA + Malonylglycitin (rxn07533; conditional)
2,7-Dihydroxy-4'-methoxyisoflavanone <=> H2O + H+ + Formononetin (rxn07537; conditional)
NADPH + O2 + H+ + Formononetin <=> H2O + NADP + Calycosin (rxn02156; conditional)
H+ + Daidzein <=> Anhydroglycinol (rxn07539; gapfilling)
S-Adenosyl-L-methionine + Daidzein <=> S-Adenosyl-homocysteine + H+ + Formononetin (rxn04419; conditional)
NADPH + O2 + H+ + Formononetin <=> H2O + NADP + 2'-Hydroformononetin (rxn04415; conditional)
NADPH + 2 H+ + 2'-Hydroformononetin <=> NADP + Vestitone (rxn04417; conditional)
NADPH + H+ + Vestitone <=> NADP + DMI (rxn23869; gapfilling)
NADPH + H+ + 2'-Hydroxydihydrodaidzein <=> H2O + NADP + (6aR,11aR)-3,9-Dihydroxypterocarpan (rxn07542; conditional)
  requires: pterocarpin synthase (EC 1.1.1.246)
NADPH + O2 + H+ + (6aR,11aR)-3,9-Dihydroxypterocarpan <=> H2O + NADP + (-)-Glycinol (rxn02470; conditional)
DMAPP + (-)-Glycinol <=> PPi + Glyceocarpin (rxn05032; conditional)
NADPH + O2 + H+ + Glyceocarpin <=> 2 H2O + NADP + (-)-Glyceollin II (rxn04974; conditional)
H+ + 7-Hydroxy-2',4',5'-trimethoxyisoflavone <=> 9-Demethylmunduserone (rxn07550; gapfilling)
UDP-glucose + (-)-Medicarpin <=> UDP + H+ + (-)-Medicocarpin (rxn07554; conditional)
Malonyl-CoA + (-)-Medicocarpin <=> CoA + Medicarpin 3-O-glucoside-6'-malonate (rxn07555; conditional)
NADPH + H+ + (+)-Sophorol <=> H2O + NADP + (+)-Maackiain (rxn07562; conditional)
  requires: pterocarpin synthase (EC 1.1.1.246)
NADPH + H+ + (-)-Sophorol <=> H2O + NADP + (-)-Maackiain (rxn07566; conditional)
  requires: pterocarpin synthase (EC 1.1.1.246)
UDP-glucose + (-)-Maackiain <=> UDP + H+ + Trifolirhizin (rxn07567; conditional)
Malonyl-CoA + Trifolirhizin <=> CoA + (-)-Maackiain-3-O-glucosyl-6''-O-malonate (rxn07568; conditional)
NADPH + O2 + H+ + Liquiritigenin <=> H2O + NADP + 2,7,4'-Trihydroxyisoflavanone (rxn07591; conditional)
2,7,4'-Trihydroxyisoflavanone <=> H2O + H+ + Daidzein (rxn05065; conditional)
NADPH + O2 + H+ + Daidzein <=> H2O + NADP + 2'-Hydroxydaidzein (rxn04458; conditional)
NADPH + O2 + H+ + Naringenin <=> H2O + NADP + 2-Hydroxy-2,3-dihydrogenistein (rxn07592; conditional)
2-Hydroxy-2,3-dihydrogenistein <=> H2O + H+ + Genistein (rxn04608; conditional)
S-Adenosyl-L-methionine + Genistein <=> S-Adenosyl-homocysteine + H+ + Biochanin A (rxn02098; conditional)
UDP-glucose + Biochanin A <=> UDP + Biochanin A-beta-D-glucoside (rxn04610; conditional)
Malonyl-CoA + Biochanin A-beta-D-glucoside <=> CoA + H+ + Biochanin A 7-O-(6-O-malonyl-beta-D-glucoside) (rxn04611; conditional)
NADPH + O2 + H+ + Pseudobaptigenin => H2O + NADP + 2',7-Dihydroxy-4',5'-methylenedioxyisoflavone (rxn23877; gapfilling)
UDP-glucose + Genistein <=> UDP + Genistin (rxn02099; conditional)
Malonyl-CoA + Genistin <=> CoA + Malonylgenistin (rxn07571; conditional)
NADPH + O2 + H+ + Genistein <=> H2O + NADP + 2'-Hydroxygenistein (rxn04459; conditional)
S-Adenosyl-L-methionine + Genistein <=> S-Adenosyl-homocysteine + Prunetin (rxn04609; conditional)
NADPH + O2 + H+ + Glyceocarpin <=> 2 H2O + NADP + Glyceollin III (rxn04975; conditional)
NADPH + O2 + H+ + 4-Dimethylallylglycinol <=> 2 H2O + NADP + Glyceollin (rxn04976; conditional)
DMAPP + (-)-Glycinol <=> PPi + 4-Dimethylallylglycinol (rxn05033; conditional)
UDP-glucose + Daidzein <=> UDP + Daidzin (rxn07534; conditional)
Malonyl-CoA + Daidzin <=> CoA + Malonyldaidzin (rxn07535; conditional)
S-Adenosyl-L-methionine + Daidzein <=> S-Adenosyl-homocysteine + Isoformononetin (rxn07538; conditional)
UDP-glucose + Formononetin <=> UDP + Ononin (rxn07543; conditional)
Malonyl-CoA + Ononin <=> CoA + Formononetin 7-O-glucoside-6''-O-malonate (rxn07545; conditional)
NADPH + O2 + H+ + Biochanin A <=> H2O + NADP + Pratensein (rxn07590; conditional)